# Congenital stationary night blindness
Organism: Homo sapiens
Source: UniProt keyword, keyword

Members (14):
- CACNA1F, GNAT1, GNB3, GPR179, GRK1, GRM6, GUCY2D, LRIT3, NYX, PDE6B, RHO, SAG, SLC24A1, TRPM1